Type: synthetic organic

Targets:
- X-prolyl aminopeptidase 1 [XPNPEP1] (inhibitor, inhibition; pIC50 4.7; human; PMID 10395480)
- X-prolyl aminopeptidase 2 [XPNPEP2] (inhibitor, inhibition; pKi 6.2; human; PMID 10395480)
- X-prolyl aminopeptidase 2 [XPNPEP2] (inhibitor, inhibition; pIC50 5.5; human; PMID 10395480)

Ligand: apstatin